2-morpholin-4-yl-6-thianthren-1-yl-pyran-4-one
Homo sapiens, Comparative Toxicogenomics Database, MeSH C495818

2-morpholin-4-yl-6-thianthren-1-yl-pyran-4-one results in decreased phosphorylation of protein:
- CHEK2, TP53 (PMID 22119920)
- H2AX, PRKDC (PMID 23227178)
- EIF4EBP1 (PMID 20053781)

2-morpholin-4-yl-6-thianthren-1-yl-pyran-4-one results in decreased expression of protein modified form:
- ATM, CHEK2 (PMID 26914363)

2-morpholin-4-yl-6-thianthren-1-yl-pyran-4-one results in decreased expression of protein:
- CCND1 (PMID 20053781)
- FAS (PMID 19502594)

2-morpholin-4-yl-6-thianthren-1-yl-pyran-4-one results in decreased activity of protein:
- ATM (PMID 22194930)

Interactions in context:
- 2-morpholin-4-yl-6-thianthren-1-yl-pyran-4-one inhibits the reaction [benzyloxycarbonylleucyl-leucyl-leucine aldehyde results in increased expression of ARIH1 protein] (PMID 25624349)
- 2-morpholin-4-yl-6-thianthren-1-yl-pyran-4-one inhibits the reaction [2,5-diaziridinyl-3-(hydroxymethyl)-6-methyl-1,4-benzoquinone analog results in increased expression of ATM protein modified form] (PMID 26630137)
- 2-morpholin-4-yl-6-thianthren-1-yl-pyran-4-one inhibits the reaction [Bleomycin promotes the reaction [Resveratrol results in increased phosphorylation of ATM protein]] (PMID 24933654)
- 2-morpholin-4-yl-6-thianthren-1-yl-pyran-4-one inhibits the reaction [Bleomycin results in increased phosphorylation of ATM protein] (PMID 24933654)
- 2-morpholin-4-yl-6-thianthren-1-yl-pyran-4-one inhibits the reaction [BRCA1 results in increased expression of ATM mRNA] (PMID 22832221)
- 2-morpholin-4-yl-6-thianthren-1-yl-pyran-4-one inhibits the reaction [Doxorubicin results in increased activity of ATM protein] (PMID 22927544)
- 2-morpholin-4-yl-6-thianthren-1-yl-pyran-4-one inhibits the reaction [Doxorubicin results in increased phosphorylation of and results in decreased activity of ATM protein] (PMID 18347191)
- 2-morpholin-4-yl-6-thianthren-1-yl-pyran-4-one inhibits the reaction [Endosulfan affects the expression of ATM mRNA] (PMID 29705383)
- 2-morpholin-4-yl-6-thianthren-1-yl-pyran-4-one inhibits the reaction [Hydrogen Peroxide promotes the reaction [Resveratrol results in increased phosphorylation of ATM protein]] (PMID 24933654)
- 2-morpholin-4-yl-6-thianthren-1-yl-pyran-4-one inhibits the reaction [Hydrogen Peroxide results in increased phosphorylation of ATM protein] (PMID 24933654)
- 2-morpholin-4-yl-6-thianthren-1-yl-pyran-4-one inhibits the reaction [IGF1 protein results in increased activity of ATM protein] (PMID 20053781)
- 2-morpholin-4-yl-6-thianthren-1-yl-pyran-4-one inhibits the reaction [INS1 protein results in increased activity of ATM protein] (PMID 20053781)
- 2-morpholin-4-yl-6-thianthren-1-yl-pyran-4-one inhibits the reaction [Mustard Gas results in increased phosphorylation of ATM protein] (PMID 22119920)
- 2-morpholin-4-yl-6-thianthren-1-yl-pyran-4-one inhibits the reaction [potassium chromate(VI) results in increased expression of ATM protein modified form] (PMID 25977998)
- 2-morpholin-4-yl-6-thianthren-1-yl-pyran-4-one inhibits the reaction [Resveratrol promotes the reaction [Bleomycin results in increased phosphorylation of ATM protein]] (PMID 24933654)
- 2-morpholin-4-yl-6-thianthren-1-yl-pyran-4-one inhibits the reaction [Resveratrol promotes the reaction [Hydrogen Peroxide results in increased phosphorylation of ATM protein]] (PMID 24933654)
- 2-morpholin-4-yl-6-thianthren-1-yl-pyran-4-one inhibits the reaction [Resveratrol results in increased phosphorylation of ATM protein] (PMID 24933654)
- 2-morpholin-4-yl-6-thianthren-1-yl-pyran-4-one inhibits the reaction [Sterigmatocystin results in increased expression of ATM protein modified form] (PMID 26914363)
- 2-morpholin-4-yl-6-thianthren-1-yl-pyran-4-one inhibits the reaction [Endosulfan affects the expression of BRCA1 mRNA] (PMID 29705383)
- 2-morpholin-4-yl-6-thianthren-1-yl-pyran-4-one inhibits the reaction [Endosulfan affects the expression of BRCA2 mRNA] (PMID 29705383)
- 2-morpholin-4-yl-6-thianthren-1-yl-pyran-4-one inhibits the reaction [2,5-diaziridinyl-3-(hydroxymethyl)-6-methyl-1,4-benzoquinone analog results in decreased expression of CASP3 protein] (PMID 26630137)
- 2-morpholin-4-yl-6-thianthren-1-yl-pyran-4-one promotes the reaction [1-(3-((2-(dimethylamino)ethyl)carbamoyl)phenyl)-3-(4-(bis(2-chloroethyl)amino)phenyl)urea results in increased cleavage of CASP7 protein] (PMID 26208482)
- 2-morpholin-4-yl-6-thianthren-1-yl-pyran-4-one promotes the reaction [Flavanones results in increased cleavage of CASP7 protein] (PMID 21616090)
- 2-morpholin-4-yl-6-thianthren-1-yl-pyran-4-one promotes the reaction [1-(3-((2-(dimethylamino)ethyl)carbamoyl)phenyl)-3-(4-(bis(2-chloroethyl)amino)phenyl)urea results in increased cleavage of CASP8 protein] (PMID 26208482)
- 2-morpholin-4-yl-6-thianthren-1-yl-pyran-4-one promotes the reaction [1-(3-((2-(dimethylamino)ethyl)carbamoyl)phenyl)-3-(4-(bis(2-chloroethyl)amino)phenyl)urea results in increased cleavage of CASP9 protein] (PMID 26208482)
- [2-morpholin-4-yl-6-thianthren-1-yl-pyran-4-one results in decreased phosphorylation of EIF4EBP1 protein] which results in decreased expression of CCND1 protein (PMID 20053781)
- 2-morpholin-4-yl-6-thianthren-1-yl-pyran-4-one inhibits the reaction [Carbon Tetrachloride results in decreased expression of CDK1 protein] (PMID 36526012)
- 2-morpholin-4-yl-6-thianthren-1-yl-pyran-4-one inhibits the reaction [Carbon Tetrachloride results in decreased expression of CDK2 protein] (PMID 36526012)
- 2-morpholin-4-yl-6-thianthren-1-yl-pyran-4-one inhibits the reaction [Decitabine results in increased expression of CDKN1A protein] (PMID 18223691)
- 2-morpholin-4-yl-6-thianthren-1-yl-pyran-4-one inhibits the reaction [Doxorubicin results in increased expression of CDKN1A protein] (PMID 18347191, 22927544)
- 2-morpholin-4-yl-6-thianthren-1-yl-pyran-4-one inhibits the reaction [entinostat results in increased expression of CDKN1A protein] (PMID 18223691)
- 2-morpholin-4-yl-6-thianthren-1-yl-pyran-4-one inhibits the reaction [1-(3-((2-(dimethylamino)ethyl)carbamoyl)phenyl)-3-(4-(bis(2-chloroethyl)amino)phenyl)urea results in increased phosphorylation of CHEK1 protein] (PMID 26208482)
- 2-morpholin-4-yl-6-thianthren-1-yl-pyran-4-one inhibits the reaction [Mustard Gas results in increased phosphorylation of CHEK1 protein] (PMID 22119920)
- 2-morpholin-4-yl-6-thianthren-1-yl-pyran-4-one inhibits the reaction [1-(3-((2-(dimethylamino)ethyl)carbamoyl)phenyl)-3-(4-(bis(2-chloroethyl)amino)phenyl)urea results in increased phosphorylation of CHEK2 protein] (PMID 26208482)
- 2-morpholin-4-yl-6-thianthren-1-yl-pyran-4-one inhibits the reaction [2-chloroethyl ethyl sulfide results in increased phosphorylation of CHEK2 protein] (PMID 19111594)
- 2-morpholin-4-yl-6-thianthren-1-yl-pyran-4-one inhibits the reaction [Hydrogen Peroxide results in increased phosphorylation of CHEK2 protein] (PMID 24933654)
- 2-morpholin-4-yl-6-thianthren-1-yl-pyran-4-one inhibits the reaction [Mustard Gas results in increased phosphorylation of CHEK2 protein] (PMID 22119920)
- 2-morpholin-4-yl-6-thianthren-1-yl-pyran-4-one inhibits the reaction [potassium chromate(VI) results in increased phosphorylation of CHEK2 protein] (PMID 25977998)
- 2-morpholin-4-yl-6-thianthren-1-yl-pyran-4-one inhibits the reaction [Resveratrol promotes the reaction [Hydrogen Peroxide results in increased phosphorylation of CHEK2 protein]] (PMID 24933654)
- 2-morpholin-4-yl-6-thianthren-1-yl-pyran-4-one inhibits the reaction [Sterigmatocystin results in increased expression of CHEK2 protein modified form] (PMID 26914363)
- 2-morpholin-4-yl-6-thianthren-1-yl-pyran-4-one inhibits the reaction [T-2 Toxin results in increased activity of CHEK2 protein] (PMID 20150440)
- 2-morpholin-4-yl-6-thianthren-1-yl-pyran-4-one promotes the reaction [EIF4EBP1 protein binds to EIF4E protein] (PMID 20053781)
- 2-morpholin-4-yl-6-thianthren-1-yl-pyran-4-one inhibits the reaction [Endosulfan affects the expression of FANCD2 mRNA] (PMID 29705383)
- 2-morpholin-4-yl-6-thianthren-1-yl-pyran-4-one inhibits the reaction [IGF1 protein results in increased phosphorylation of GSK3B protein] (PMID 20053781)
- 2-morpholin-4-yl-6-thianthren-1-yl-pyran-4-one inhibits the reaction [INS protein results in increased phosphorylation of GSK3B protein] (PMID 20053781)
- 2-morpholin-4-yl-6-thianthren-1-yl-pyran-4-one inhibits the reaction [4-(N-methyl-N-nitrosamino)-1-(3-pyridyl)-1-butanone results in increased expression of H2AX protein] (PMID 34784199)
- 2-morpholin-4-yl-6-thianthren-1-yl-pyran-4-one inhibits the reaction [4-(N-methyl-N-nitrosamino)-1-(3-pyridyl)-1-butanone results in increased phosphorylation of H2AX protein] (PMID 26231820)
- 2-morpholin-4-yl-6-thianthren-1-yl-pyran-4-one inhibits the reaction [captax results in increased expression of H2AX protein] (PMID 35279910)
- 2-morpholin-4-yl-6-thianthren-1-yl-pyran-4-one inhibits the reaction [propylene dichloride results in increased phosphorylation of H2AX protein] (PMID 28300663)
- 2-morpholin-4-yl-6-thianthren-1-yl-pyran-4-one inhibits the reaction [T-2 Toxin results in increased activity of H2AX protein] (PMID 20150440)
- 2-morpholin-4-yl-6-thianthren-1-yl-pyran-4-one inhibits the reaction [Trichloroethylene results in increased phosphorylation of H2AX protein] (PMID 29722447)
- 2-morpholin-4-yl-6-thianthren-1-yl-pyran-4-one promotes the reaction [Flavanones results in increased phosphorylation of H2AX protein] (PMID 21616090)
- 2-(morpholin-4-yl)benzo(h)chromen-4-one promotes the reaction [2-morpholin-4-yl-6-thianthren-1-yl-pyran-4-one results in decreased phosphorylation of H2AX protein] (PMID 23227178)
- bisphenol A promotes the reaction [2-morpholin-4-yl-6-thianthren-1-yl-pyran-4-one results in decreased phosphorylation of H2AX protein] (PMID 23227178)
- 2-morpholin-4-yl-6-thianthren-1-yl-pyran-4-one promotes the reaction [[IFNG protein co-treated with IL1B protein co-treated with TNF protein] results in increased expression of NOS2 mRNA] (PMID 25352548)
- [2-morpholin-4-yl-6-thianthren-1-yl-pyran-4-one co-treated with 1-(3-((2-(dimethylamino)ethyl)carbamoyl)phenyl)-3-(4-(bis(2-chloroethyl)amino)phenyl)urea] results in increased cleavage of PARP1 protein (PMID 26208482)
- 2-morpholin-4-yl-6-thianthren-1-yl-pyran-4-one promotes the reaction [Capsaicin results in increased cleavage of and results in increased activity of PARP1 protein] (PMID 22226932)
- bisphenol A promotes the reaction [2-morpholin-4-yl-6-thianthren-1-yl-pyran-4-one results in decreased phosphorylation of PRKDC protein] (PMID 23227178)
- 2-morpholin-4-yl-6-thianthren-1-yl-pyran-4-one inhibits the reaction [Hydrogen Peroxide results in increased phosphorylation of SMC1A protein] (PMID 24933654)
- 2-morpholin-4-yl-6-thianthren-1-yl-pyran-4-one inhibits the reaction [Resveratrol promotes the reaction [Hydrogen Peroxide results in increased phosphorylation of SMC1A protein]] (PMID 24933654)
- 2-morpholin-4-yl-6-thianthren-1-yl-pyran-4-one inhibits the reaction [Doxorubicin results in increased degradation of SQSTM1 protein] (PMID 22927544)
- 2-morpholin-4-yl-6-thianthren-1-yl-pyran-4-one inhibits the reaction [2,5-diaziridinyl-3-(hydroxymethyl)-6-methyl-1,4-benzoquinone analog results in increased expression of TP53 protein] (PMID 26630137)
- 2-morpholin-4-yl-6-thianthren-1-yl-pyran-4-one inhibits the reaction [2,5-diaziridinyl-3-(hydroxymethyl)-6-methyl-1,4-benzoquinone analog results in increased expression of TP53 protein modified form] (PMID 26630137)
- 2-morpholin-4-yl-6-thianthren-1-yl-pyran-4-one inhibits the reaction [2-chloroethyl ethyl sulfide results in increased phosphorylation of TP53 protein] (PMID 19111594)
- 2-morpholin-4-yl-6-thianthren-1-yl-pyran-4-one inhibits the reaction [Bleomycin promotes the reaction [Resveratrol results in increased phosphorylation of TP53 protein]] (PMID 24933654)
- 2-morpholin-4-yl-6-thianthren-1-yl-pyran-4-one inhibits the reaction [Bleomycin results in increased phosphorylation of TP53 protein] (PMID 24933654)
- 2-morpholin-4-yl-6-thianthren-1-yl-pyran-4-one inhibits the reaction [Capsaicin results in increased phosphorylation of and results in increased activity of TP53 protein] (PMID 22226932)
- 2-morpholin-4-yl-6-thianthren-1-yl-pyran-4-one inhibits the reaction [Capsaicin results in increased phosphorylation of and results in increased expression of TP53 protein] (PMID 19502594)
- 2-morpholin-4-yl-6-thianthren-1-yl-pyran-4-one inhibits the reaction [chloroquine diphosphate results in increased expression of TP53 protein] (PMID 38311193)
- 2-morpholin-4-yl-6-thianthren-1-yl-pyran-4-one inhibits the reaction [Clioquinol results in increased phosphorylation of TP53 protein] (PMID 22627294)
- 2-morpholin-4-yl-6-thianthren-1-yl-pyran-4-one inhibits the reaction [Doxorubicin results in increased expression of TP53 protein] (PMID 22927544)
- 2-morpholin-4-yl-6-thianthren-1-yl-pyran-4-one inhibits the reaction [Hydrogen Peroxide promotes the reaction [Resveratrol results in increased phosphorylation of TP53 protein]] (PMID 24933654)
- 2-morpholin-4-yl-6-thianthren-1-yl-pyran-4-one inhibits the reaction [Hydroxychloroquine results in increased expression of TP53 protein] (PMID 38311193)
- 2-morpholin-4-yl-6-thianthren-1-yl-pyran-4-one inhibits the reaction [Mustard Gas results in increased expression of TP53 protein] (PMID 22119920)
- 2-morpholin-4-yl-6-thianthren-1-yl-pyran-4-one inhibits the reaction [Mustard Gas results in increased phosphorylation of TP53 protein] (PMID 22119920)
- 2-morpholin-4-yl-6-thianthren-1-yl-pyran-4-one inhibits the reaction [potassium chromate(VI) results in increased expression of TP53 protein modified form] (PMID 25977998)
- 2-morpholin-4-yl-6-thianthren-1-yl-pyran-4-one inhibits the reaction [Resveratrol promotes the reaction [Bleomycin results in increased phosphorylation of TP53 protein]] (PMID 24933654)
- 2-morpholin-4-yl-6-thianthren-1-yl-pyran-4-one inhibits the reaction [Resveratrol promotes the reaction [Hydrogen Peroxide results in increased phosphorylation of TP53 protein]] (PMID 24933654)
- 2-morpholin-4-yl-6-thianthren-1-yl-pyran-4-one inhibits the reaction [Hydrogen Peroxide results in increased phosphorylation of TRIM28 protein] (PMID 24933654)
- 2-morpholin-4-yl-6-thianthren-1-yl-pyran-4-one inhibits the reaction [potassium chromate(VI) results in increased expression of TRIM28 protein modified form] (PMID 25977998)
- 2-morpholin-4-yl-6-thianthren-1-yl-pyran-4-one inhibits the reaction [Resveratrol promotes the reaction [Hydrogen Peroxide results in increased phosphorylation of TRIM28 protein]] (PMID 24933654)

Effects on cell and tissue processes:
- [2-morpholin-4-yl-6-thianthren-1-yl-pyran-4-one co-treated with Sirolimus] results in increased apoptotic process, in Mammary Glands, Human, Cell Line, Tumor (PMID 20053781)
- 2-morpholin-4-yl-6-thianthren-1-yl-pyran-4-one inhibits the reaction [Capsaicin results in increased apoptotic process], in Urinary Bladder, Cell Line, Tumor (PMID 19502594)
- 2-morpholin-4-yl-6-thianthren-1-yl-pyran-4-one results in increased apoptotic process, in Prostate, Cell Line, Tumor (PMID 20053781)
- 2-morpholin-4-yl-6-thianthren-1-yl-pyran-4-one results in increased apoptotic process, in Mammary Glands, Human, Cell Line, Tumor (PMID 20053781)
- 2-morpholin-4-yl-6-thianthren-1-yl-pyran-4-one inhibits the reaction [Doxorubicin results in increased autophagy], in MCF-7 Cells (PMID 22927544)
- 2-morpholin-4-yl-6-thianthren-1-yl-pyran-4-one results in decreased cell cycle, in Prostate, Cell Line, Tumor (PMID 20053781)
- 2-morpholin-4-yl-6-thianthren-1-yl-pyran-4-one results in decreased cell cycle, in Mammary Glands, Human, Cell Line, Tumor (PMID 20053781)
- [2-morpholin-4-yl-6-thianthren-1-yl-pyran-4-one co-treated with Sirolimus] results in decreased cell population proliferation, in Mammary Glands, Human, Cell Line, Tumor (PMID 20053781)
- [2-morpholin-4-yl-6-thianthren-1-yl-pyran-4-one co-treated with Sirolimus] results in decreased cell population proliferation, in Prostate, Cell Line, Tumor (PMID 20053781)
- 2-morpholin-4-yl-6-thianthren-1-yl-pyran-4-one inhibits the reaction [Capsaicin results in decreased cell population proliferation], in Urinary Bladder, Cell Line, Tumor (PMID 19502594)
- 2-morpholin-4-yl-6-thianthren-1-yl-pyran-4-one promotes the reaction [1-(3-((2-(dimethylamino)ethyl)carbamoyl)phenyl)-3-(4-(bis(2-chloroethyl)amino)phenyl)urea results in decreased cell population proliferation], in MCF-7 Cells (PMID 26208482)
- 2-morpholin-4-yl-6-thianthren-1-yl-pyran-4-one results in decreased cell population proliferation, in Mammary Glands, Human, Cell Line, Tumor (PMID 20053781)
- 2-morpholin-4-yl-6-thianthren-1-yl-pyran-4-one results in decreased cell population proliferation, in Prostate, Cell Line, Tumor (PMID 20053781)
- 2-morpholin-4-yl-6-thianthren-1-yl-pyran-4-one inhibits the reaction [Benzo(a)pyrene results in increased cellular response to DNA damage stimulus], in T-Lymphocytes (PMID 28461126)
- 2-morpholin-4-yl-6-thianthren-1-yl-pyran-4-one inhibits the reaction [MIR106A mRNA results in decreased cellular response to X-ray], in Prostate, Cell Line, Tumor (PMID 29845714)
- 2-morpholin-4-yl-6-thianthren-1-yl-pyran-4-one inhibits the reaction [[MIR106A mRNA results in decreased cellular response to X-ray] which results in decreased cellular senescence], in Prostate, Cell Line, Tumor (PMID 29845714)
- 2-morpholin-4-yl-6-thianthren-1-yl-pyran-4-one inhibits the reaction [Doxorubicin results in increased cellular senescence], in HCT116 Cells (PMID 22927544)
- 2-morpholin-4-yl-6-thianthren-1-yl-pyran-4-one inhibits the reaction [[captax results in increased DNA catabolic process, endonucleolytic] which results in increased expression of H2AX protein], in Ureter, Cell Line (PMID 35279910)
- 2-morpholin-4-yl-6-thianthren-1-yl-pyran-4-one inhibits the reaction [[captax results in increased DNA catabolic process, endonucleolytic] which results in increased expression of H2AX protein], in Hepatocytes, Cell Line (PMID 35279910)
- 2-morpholin-4-yl-6-thianthren-1-yl-pyran-4-one inhibits the reaction [2,5-diaziridinyl-3-(hydroxymethyl)-6-methyl-1,4-benzoquinone analog results in increased positive regulation of apoptotic process], in Lung, Cell Line, Tumor (PMID 26630137)
